Pathway figure: Caspase signaling and its modulation
Paper: Caspases: pharmacological manipulation  of cell death. Inna N. Lavrik, et al. J Clin Invest. 2005 Oct 1;115(10):2665-2672. PMC1236692, F3
Candidate Homo sapiens genes, from OCR of the figure and alias matching: BID, XIAP, GAS2

Caption: Caspase signaling and its modulation. In the extrinsic pathway, DISC formation leads to caspase-8 activation. Two signaling pathways downstream from the receptor were established. In type I cells (shown in light blue) caspase-8 directly cleaves caspase-3, which starts the death cascade. In type II cells (shown in light red) an additional amplification loop is required, which involves tBid-mediated cytochrome c release from mitochondria followed by apoptosome formation. Initiation of the intrinsic pathway results in mitochondria-mediated apoptosome formation, followed by caspase-9 and -3 activation, leading to destruction of the cell. Caspase action can be modulated on several levels. Activation of caspases at the DISC is inhibited by c-FLIP proteins; activation of effector caspases is inhibited by IAPs (see text). Effector caspases are shown in light green; cellular caspase inhibitors are presented in yellow. The targets for pharmacological modulation are shown with an orange arrow.
